10,11-dihydro-10-hydroxycarbamazepine
organism not stated, Comparative Toxicogenomics Database, MeSH C039775

10,11-dihydro-10-hydroxycarbamazepine results in decreased activity of protein:
- CYP2C19 (PMID 17516704)
